Enzyme: caffeoyl-CoA O-methyltransferase
EC 2.1.1.104
Class: Transferases > Transferring one-carbon groups > Methyltransferases
Systematic name: S-adenosyl-L-methionine:caffeoyl-CoA 3-O-methyltransferase
Also called: caffeoyl coenzyme A methyltransferase; caffeoyl-CoA 3-O-methyltransferase; trans-caffeoyl-CoA 3-O-methyltransferase

## Reaction
  S-adenosyl-L-methionine + caffeoyl-CoA = S-adenosyl-L-homocysteine + feruloyl-CoA

## Reactions in KEGG
  5-Hydroxyferuloyl-CoA + S-Adenosyl-L-methionine <=> Sinapoyl-CoA + S-Adenosyl-L-homocysteine (R06578)
  S-Adenosyl-L-methionine + Caffeoyl-CoA <=> S-Adenosyl-L-homocysteine + Feruloyl-CoA (R01942)

## Substrates
  S-adenosyl-L-methionine; caffeoyl-CoA

## Products
  S-adenosyl-L-homocysteine; feruloyl-CoA

## Pathways
  Phenylpropanoid biosynthesis (map00940)
  Flavonoid biosynthesis (map00941)
  Stilbenoid, diarylheptanoid and gingerol biosynthesis (map00945)
  Metabolic pathways (map01100)
  Biosynthesis of secondary metabolites (map01110)

## Orthologs
  caffeoyl-CoA O-methyltransferase (K00588): Arabidopsis AT1G24735, CCOAMT, AT4G26220, CCoAOMT1

## History
  EC 2.1.1.104 created 1992

## References
  Kuhnl T et al. Elicitor induced S-adenosyl-L-methionine - caffeoyl-CoA 3-O-methyltransferase from carrot cell-suspension cultures. Plant Sci 60:21-25 (1989)
